Enzyme: lipoate---protein ligase
EC 6.3.1.20
Class: Ligases > Forming carbon-nitrogen bonds > Acid-D-ammonia (or amine) ligases (amide synthases)
Systematic name: [lipoyl-carrier protein]-L-lysine:lipoate ligase (AMP-forming)
Also called: lplA (gene name); lplJ (gene name); lipoate protein ligase; lipoate-protein ligase A; LPL; LPL-B

## Reaction
  ATP + (R)-lipoate + a [lipoyl-carrier protein]-L-lysine = a [lipoyl-carrier protein]-N6-(lipoyl)lysine + AMP + diphosphate (overall reaction)
  (1a) ATP + (R)-lipoate = lipoyl-AMP + diphosphate
  (1b) lipoyl-AMP + a [lipoyl-carrier protein]-L-lysine = a [lipoyl-carrier protein]-N6-(lipoyl)lysine + AMP

## Reactions in KEGG
  ATP + Octanoic acid + Lipoyl-carrier protein E2 <=> [Lipoyl-carrier protein E2]-N6-octanoyl-L-lysine + AMP + Diphosphate (R12429)
  ATP + (R)-Lipoate + [Lipoyl-carrier protein]-L-lysine <=> Protein N6-(lipoyl)lysine + AMP + Diphosphate (R11143)
  ATP + (R)-Lipoate + Glycine cleavage system H <=> Lipoylprotein + AMP + Diphosphate (R12433)
  ATP + (R)-Lipoate + Lipoyl-carrier protein E2 <=> Enzyme N6-(lipoyl)lysine + AMP + Diphosphate (R12449)
  ATP + (R)-Lipoate <=> Diphosphate + Lipoyl-AMP (R07770)
  Lipoyl-AMP + [Lipoyl-carrier protein]-L-lysine <=> Protein N6-(lipoyl)lysine + AMP (R07771)

## Substrates
  ATP; (R)-lipoate; [lipoyl-carrier protein]-L-lysine; lipoyl-AMP

## Products
  [lipoyl-carrier protein]-N6-(lipoyl)lysine; AMP; diphosphate; lipoyl-AMP

## Pathways
  Lipoic acid metabolism (map00785)
  Metabolic pathways (map01100)

## Comment
  Requires Mg2+. This enzyme participates in lipoate salvage, and is responsible for lipoylation in the presence of exogenous lipoic acid [7]. The enzyme attaches lipoic acid to the lipoyl domains of certain key enzymes involved in oxidative metabolism, including pyruvate dehydrogenase (E2 domain), 2-oxoglutarate dehydrogenase (E2 domain), the branched-chain 2-oxoacid dehydrogenases and the glycine cleavage system (H protein) [6]. Lipoylation is essential for the function of these enzymes. The enzyme can also use octanoate instead of lipoate.

## Orthologs
  lipoate---protein ligase (lplA, lplJ, K03800): E. coli lplA

## History
  EC 6.3.1.20 created 2006 as EC 2.7.7.63, transferred 2016 to EC 6.3.1.20

## References
  Morris TW et al. Identification of the gene encoding lipoate-protein ligase A of Escherichia coli. Molecular cloning and characterization of the lplA gene and gene product. J Biol Chem 269:16091-100 (1994) PMID:8206909
  Green DE et al. Purification and properties of the lipoate protein ligase of Escherichia coli. Biochem J 309 ( Pt 3):853-62 (1995) PMID:7639702
  Zhao X et al. Assembly of the covalent linkage between lipoic acid and its cognate enzymes. Chem Biol 10:1293-302 (2003) PMID:14700636
  Kim do J et al. Crystal structure of lipoate-protein ligase A bound with the activated intermediate: insights into interaction with lipoyl domains. J Biol Chem 280:38081-9 (2005) PMID:16141198
  Fujiwara K et al. Crystal structure of lipoate-protein ligase A from Escherichia coli. Determination of the lipoic acid-binding site. J Biol Chem 280:33645-51 (2005) PMID:16043486
  Jordan SW and Cronan JE Jr. A new metabolic link. The acyl carrier protein of lipid synthesis donates lipoic acid to the pyruvate dehydrogenase complex in Escherichia coli and mitochondria. J Biol Chem 272:17903-6 (1997) PMID:9218413
  Perham RN. Swinging arms and swinging domains in multifunctional enzymes: catalytic machines for multistep reactions. Annu Rev Biochem 69:961-1004 (2000) PMID:10966480
